Equation: D-glutamine + H2O = D-glutamate + NH4(+)
Left side:
- D-glutamine [D-glutamine zwitterion]: CHEBI:58000; formula C5H10N2O3, charge 0; SMILES NC(=O)CC[C@@H]([NH3+])C(=O)[O-]
- H2O [water]: CHEBI:15377; formula H2O, charge 0; SMILES O
Right side:
- D-glutamate [D-glutamate(1−)]: CHEBI:29986; formula C5H8NO4, charge -1; SMILES [NH3+][C@H](CCC(=O)[O-])C(=O)[O-]
- NH4(+) [ammonium]: CHEBI:28938; formula H4N, charge 1; SMILES [NH4+]
Reaction SMILES (left to right): NC(=O)CC[C@@H]([NH3+])C(=O)[O-].[H]O[H]>>[NH3+][C@H](CCC(=O)[O-])C(=O)[O-].[H][N+]([H])([H])[H]
Status: approved, chemically balanced.

Enzyme classification: EC 3.5.1.35, D-glutaminase
Gene Ontology function: GO:0050001 D-glutaminase activity
Cross-references: MetaCyc D-GLUTAMINASE-RXN; KEGG R01579
Comment: Published in: Domnas, A. and Catimo, E.C. The behavior of amidohydrolases and L-glutamate in synchronized populations of Blastocladiella emeronii. Phytochemistry 4 (1965) 273–284.
Rhea entry RHEA:22840.
